Pathway figure: Heterologous biosynthesis of elsinochrome A sheds light on the formation of the photosensitive perylenequinone system †Electronic supplementary information (ESI) available. See DOI: 10.1039/c8sc02870b
Paper: Heterologous biosynthesis of elsinochrome A sheds light on the formation of the photosensitive perylenequinone system †Electronic supplementary information (ESI) available. See DOI: 10.1039/c8sc02870b . Jinyu Hu, et al. Chem Sci. 2019 Feb 7;10(5):1457-1465. PMC6354827, F6

Caption: . Revised biosynthetic pathway for dihydrobenzo(ghi)perylenequinone 1 and cyclohepta(ghi)perylenequinones 6 and 12. (Box) Proposed mechanisms for the naphthol double coupling to forge the pentacyclic perylenequinone core (i), the enolate coupling to form the dihydrobenzo(ghi)perylenequinone in 1 (ii), and the two syn aldol reactions followed by atropisomerisation that afford 6 and 12.
